Candida tropicalis Drug Metabolism (SMP0128647)

Organism: Homo sapiens
Category: Metabolite Pathway / Metabolic

Compounds and other labels in the diagram:
Amino acids; Protein